# AKAP8L
Organism: Homo sapiens
Identifier: Q9ULX6
Protein name: A-kinase anchor protein 8-like

Regulation collected from pathway and interaction resources:
MAP3K3 (Mitogen-activated protein kinase kinase kinase 3) acts on AKAP8L [PhosphoPoint, SPIKE; PMID 14743216, 17145710]
PRKACA (cAMP-dependent protein kinase catalytic subunit alpha) acts on AKAP8L [HPRD, PhosphoPoint; PMID 12950172]
CREB1 (Cyclic AMP-responsive element-binding protein 1) induces transcription of AKAP8L [TFactS; PMID 14973073]
FOXP3 (Forkhead box protein P3) regulates transcription of AKAP8L [HTRIdb; PMID 20554955]
Binding partners, no direction known: EMD [HPRD, SPIKE; PMID 11034899, 16189514]; LBR [HPRD, SPIKE; PMID 11034899, 16189514]; SNRPC [HINT, HuRI, IntAct; PMID 35271311, 32296183]; TMPO [BioGRID, HPRD, SPIKE; PMID 11034899, 12538639, 12950172, 16713569]; TMPO [BioGRID, HPRD, SPIKE; PMID 11034899, 12538639, 12950172, 16713569]

Intercellular roles and location: intracellular